Reaction: RH (MNXM730255) + H2O2 (MNXM732620) + bromide (MNXM740736) = RBr (MNXM731499) + 2 H2O (WATER)
Not balanced or not checked.
Compounds:
- RH (MNXM730255; seedM:cpd11855), *, charge 0, SMILES [*]
- H2O2 (MNXM732620; chebi:16240), H2O2, charge 0, SMILES [H]OO[H]
- bromide (MNXM740736; chebi:15858), Br, charge -1, SMILES [Br-]
- RBr (MNXM731499; seedM:cpd11736), Br*, charge 0, SMILES [*]Br
- H2O (WATER; mnx:WATER), H2O, charge 0, SMILES [H]O[H]

The same reaction in each source database:
- ModelSEED: H2O2 + H+ + HBr + RH = 2 H2O + RBr

Names: bromide:hydrogen-peroxide oxidoreductase; R09505; bromide peroxidase
EC numbers: 1.11.1.18 (bromide peroxidase)
Source identifiers: ModelSEED rxn16347
MetaNetX MNXR173736
